Relations of Homo sapiens MSH2 in Comparative Toxicogenomics Database, through Pathway Commons
This database curates links between chemicals and genes. Its gene-to-gene pairs are inferred by rule, often only because both genes are linked to the same chemical, so the cited papers may not show a direct effect.

MSH2 changes the state of CHEK2 [PMID 21285353]; TP53 [PMID 21285353].
MSH2 controls expression of BBC3 [PMID 21285353].
MSH2 has its expression controlled by CYP3A4 [PMID 33884520]; DNMT1; DNMT3A; MIR21 [PMID 32326378]; TP53 [PMID 10984493, 11350971, 15081873].
MSH2 has its state changed by ABCC1 [PMID 12018890, 23052202, 26598702]; AQP9 [PMID 15336539, 16968895, 19100828, 23563754, 25953102, 26598702]; CSF3 [PMID 22940758, 26598702]; DNMT1; DNMT3A; OGA; SLC2A1 [PMID 17064664, 26598702]; SLC31A1 [PMID 21285353, 25594011].
MSH2 is affected by (-)-epigallocatechin 3-gallate [PMID 22079256]; (-)-quinic acid [PMID 21751221]; (S)-naringenin [PMID 36235125]; 1-chloro-2,4-dinitrobenzene; 17beta-estradiol [PMID 22082530]; 4,4'-sulfonyldiphenol [PMID 31601247]; 4-(N-nitrosomethylamino)-1-(3-pyridyl)butan-1-one [PMID 32326378]; 5-aza-2'-deoxycytidine [PMID 19032668, 22082530, 22112500]; 5-fluorouracil [PMID 16557594, 16709241]; Arsenic [PMID 17450239, 29499398]; Arsenic Trioxide [PMID 26598702]; Copper [PMID 20971185, 30911355]; Dasatinib [PMID 20579391]; Glyphosate [PMID 31295307]; N(alpha)-methyl-L-tryptophan [PMID 31054353]; N-acetyl-L-cysteine [PMID 28690196, 33971260]; N-methyl-N'-nitro-N-nitrosoguanidine [PMID 12634122]; N-methyl-N-nitrosourea [PMID 16204460]; S-(1,2-dichlorovinyl)-L-cysteine [PMID 35811015]; afimoxifene [PMID 16849584]; aflatoxin B1 [PMID 20106945, 22100608, 27153756, 29445054]; all-trans-retinoic acid [PMID 18230668, 33167477]; arecoline [PMID 17682004]; aristolochic acid A [PMID 33212167]; azathioprine [PMID 22623647].
MSH2 is affected by azoxystrobin [PMID 33512557]; benzo[a]pyrene [PMID 20064835, 25612249, 32234424, 33411230, 35151814]; biphenyl-4-amine [PMID 24857880]; bisphenol A [PMID 21786754, 30903817, 31601247, 36235125, 37567409]; cadmium dichloride [PMID 12634122, 15501611, 22112500, 26220685, 26472689, 26525392 and 1 more]; cannabidiol [PMID 36519830]; chelator [PMID 30911355]; chlorpromazine [PMID 15924885]; cisplatin [PMID 21285353, 21696631, 27594783]; copper(II) sulfate [PMID 19549813]; coumestrol [PMID 19167446]; cyclosporin A [PMID 20106945, 25562108]; dichromium trioxide [PMID 12634122]; dicrotophos [PMID 28302478]; dioxygen [PMID 25030372]; doxorubicin [PMID 29803840, 36634904]; enzyme inhibitor [PMID 23301498]; erastin [PMID 35234341]; hydrogen peroxide [PMID 21751221, 26519223]; indirubin [PMID 15056799]; irinotecan [PMID 15956246]; ivermectin [PMID 32959892]; lead diacetate [PMID 12634122]; lipopolysaccharide [PMID 35811015]; lycopene [PMID 16886892].
MSH2 is affected by menadione [PMID 20044591]; nickel atom [PMID 23195993]; olaparib [PMID 22194930]; oxybenzone [PMID 36581016]; paracetamol [PMID 22230336, 33971260]; pergolide [PMID 15081873]; phenobarbital [PMID 19159669]; piroxicam [PMID 21858171]; potassium chromate [PMID 22079256]; quercetin [PMID 14715546, 18095365, 21632981]; ribonucleotide; sodium arsenite [PMID 12634122, 21696631, 25787150, 26581878, 28690196]; sterigmatocystin [PMID 23296099]; sunitinib [PMID 31533062]; temozolomide [PMID 20980775]; uranium atom [PMID 15672453]; urethane [PMID 28818685]; valproic acid [PMID 23179753, 29154799]; zoledronic acid [PMID 17070308].
MSH2 is in a complex with ATR; MLH1 [PMID 9469823, 10748159, 10783165, 11441019, 16204460]; MSH6 [PMID 7604264, 8942985, 9428522, 10748159, 10783165, 11005803 and 7 more]; PCNA [PMID 9469823, 11005803, 16204460, 16303135]; PMS2 [PMID 9469823, 10748159, 11441019, 16204460].